MNXR162947: reaction in the MetaNetX namespace

Reaction: Tagatose (MNXM1094283) [side 1] + phosphoenolpyruvate (MNXM73) [side 2] = pyruvate (MNXM23) [side 2] + alpha-D-tagatopyranose 1-phosphate (MNXM731056) [side 2]
Not balanced or not checked. Transport between compartments.

The same reaction in each source database:
- BiGG TGTpts: Pyruvate [cytosol] + D-Tagatose 6-phosphate [cytosol] = Phosphoenolpyruvate [cytosol] + Tagatose [extracellular]
